Glycan: (Gal)1 (Neu5Ac)1 (Cer)1
KEGG glycan G07373

Properties
  Mass: 453.4 (Cer)
  Composition: (Gal)1 (Neu5Ac)1 (Cer)1

Cross-references
  CCSD
  GlyTouCan: G35815VK
  JCGGDB: JCGG-STR006716
